Organism: Rattus norvegicus

Receptors in cell-cell communication lists:
Calcr (Calcitonin receptor): listed by ConnectomeDB2025; inferred from the human pair; PMID 10342886, 11023820, 11033437, 12565884, 16531504, 7588285, 9487987
Calcrl (Calcitonin gene-related peptide type 1 receptor): listed by ConnectomeDB2025; inferred from the human pair; PMID 12234182, 14668209, 8626685, 9620797
Crcp (DNA-directed RNA polymerase III subunit RPC9): listed by ConnectomeDB2025; inferred from the human pair; PMID 22315449
Ramp1 (Receptor activity-modifying protein 1): listed by ConnectomeDB2025; PMID 11023820, 12234182, 12565884, 14722252, 15692146, 16531504, 18599553, 26125036, 30139742, 9620797
Ramp2 (Receptor activity-modifying protein 2): listed by ConnectomeDB2025; inferred from the human pair; PMID 16531504
Ramp3 (Receptor activity-modifying protein 3): listed by ConnectomeDB2025; inferred from the human pair; PMID 12565884, 14722252, 15692146, 18599553, 30139742

Ligand: Calca
Protein name: Calcitonin gene-related peptide 1